TrpR regulon
Shewanella sp MR-7, RegPrecise 3

Biological process: Aromatic amino acid metabolism
Effector: Tryptophan
Regulator family: TrpR
Regulator locus tag: Shewmr7_1206
Regulog: TrpR - Shewanellaceae
Regulator type: Transcription factor
Regulation mode: repressor
Size: 3 genes in 2 operons
Method: comparative genomics reconstruction; positions are relative to the first gene's start codon

Regulated operons:
Operon aroF-tyrA
  Site: TGTAATGGTGTAGCATTACG at -120 (score 6.6)
  aroF (Shewmr7_2916): 2-keto-3-deoxy-D-arabino-heptulosonate-7-phosphate synthase (EC 2.5.1.54)
  tyrA (Shewmr7_2915): Chorismate mutase I (EC 5.4.99.5) / Cyclohexadienyl dehydrogenase (EC 1.3.1.12)(EC 1.3.1.43)
Operon trpR
  Site: TGTAATGCTTAAACAATACT at -32 (score 5.9)
  trpR (Shewmr7_1206): Trp operon repressor
